Glycerophospholipid Metabolism in Escherichia coli str. K-12 substr. MG1655 (part 2 of 2)
Subsystem of iAF1260, a genome-scale metabolic model of Escherichia coli str. K-12 substr. MG1655. It holds 225 reactions and 20 genes.

- 2-Acyl-sn-glycero-3-phosphoethanolamine (n-C18:0) + ATP + Octadecanoate (n-C18:0) -> AMP + Phosphatidylethanolamine (dioctadecanoyl, n-C18:0) + Diphosphate in the cytosol. 2-acyl-glycerophospho-ethanolamine acyltransferase (n-C18:0) (EC 2.3.1.40), encoded by aas [b2836].
- 2-Acyl-sn-glycero-3-phosphoglycerol (n-C18:0) + ATP + Octadecanoate (n-C18:0) -> AMP + Phosphatidylglycerol (dioctadecanoyl, n-C18:0) + Diphosphate in the cytosol. 2-acyl-glycerophospho-glycerol acyltransferase (n-C18:0), encoded by aas [b2836].
- 2-Acyl-sn-glycero-3-phosphoethanolamine (n-C18:1) + H2O -> Sn-Glycero-3-phosphoethanolamine + H+ + Octadecenoate (n-C18:1) in the cytosol. Lysophospholipase L2 (2-acylglycerophosphoethanolamine, n-C18:1), encoded by pldB [b3825].
- 2-Acyl-sn-glycero-3-phosphoethanolamine (n-C18:1) + ATP + Octadecenoate (n-C18:1) -> AMP + Phosphatidylethanolamine (dioctadec-11-enoyl, n-C18:1) + Diphosphate in the cytosol. 2-acyl-glycerophospho-ethanolamine acyltransferase (n-C18:1), encoded by aas [b2836].
- 2-Acyl-sn-glycero-3-phosphoglycerol (n-C18:1) + ATP + Octadecenoate (n-C18:1) -> AMP + Phosphatidylglycerol (dioctadec-11-enoyl, n-C18:1) + Diphosphate in the cytosol. 2-acyl-glycerophospho-glycerol acyltransferase (n-C18:1), encoded by aas [b2836].
- 2-Acyl-sn-glycero-3-phosphoglycerol (n-C12:0) + H2O -> Dodecanoate (n-C12:0) + Glycerophosphoglycerol + H+ in the cytosol. Lysophospholipase L2 (2-acylglycerophosphoglycerol, n-C12:0), encoded by pldB [b3825].
- 2-Acyl-sn-glycero-3-phosphoglycerol (n-C14:0) + H2O -> Glycerophosphoglycerol + H+ + Tetradecanoate (n-C14:0) in the cytosol. Lysophospholipase L2 (2-acylglycerophosphoglycerol, n-C14:0), encoded by pldB [b3825].
- 2-Acyl-sn-glycero-3-phosphoglycerol (n-C14:1) + H2O -> Glycerophosphoglycerol + H+ + Tetradecenoate (n-C14:1) in the cytosol. Lysophospholipase L2 (2-acylglycerophosphoglycerol, n-C14:1), encoded by pldB [b3825].
- 2-Acyl-sn-glycero-3-phosphoglycerol (n-C16:0) + H2O -> Glycerophosphoglycerol + H+ + Hexadecanoate (n-C16:0) in the cytosol. Lysophospholipase L2 (2-acylglycerophosphoglycerol, n-C16:0), encoded by pldB [b3825].
- 2-Acyl-sn-glycero-3-phosphoglycerol (n-C16:1) + H2O -> Glycerophosphoglycerol + H+ + Hexadecenoate (n-C16:1) in the cytosol. Lysophospholipase L2 (2-acylglycerophosphoglycerol, n-C16:1), encoded by pldB [b3825].
- 2-Acyl-sn-glycero-3-phosphoglycerol (n-C18:0) + H2O -> Glycerophosphoglycerol + H+ + Octadecanoate (n-C18:0) in the cytosol. Lysophospholipase L2 (2-acylglycerophosphoglycerol, n-C18:0), encoded by pldB [b3825].
- 2-Acyl-sn-glycero-3-phosphoglycerol (n-C18:1) + H2O -> Glycerophosphoglycerol + H+ + Octadecenoate (n-C18:1) in the cytosol. Lysophospholipase L2 (2-acylglycerophosphoglycerol, n-C18:1), encoded by pldB [b3825].
- 2-dodecanoyl-sn-glycerol 3-phosphate + H2O -> Dodecanoate (n-C12:0) + Glycerol 3-phosphate + 2 H+ in the cytosol. Lysophospholipase L2 (2-acylglycerophosphotidate, n-C12:0) (EC 3.1.1.5), encoded by pldB [b3825].
- 2-tetradecanoyl-sn-glycerol 3-phosphate + H2O -> Glycerol 3-phosphate + 2 H+ + Tetradecanoate (n-C14:0) in the cytosol. Lysophospholipase L2 (2-acylglycerophosphotidate, n-C14:0) (EC 3.1.1.5), encoded by pldB [b3825].
- 2-tetradec-7-enoyl-sn-glycerol 3-phosphate + H2O -> Glycerol 3-phosphate + 2 H+ + Tetradecenoate (n-C14:1) in the cytosol. Lysophospholipase L2 (2-acylglycerophosphotidate, n-C14:1) (EC 3.1.1.5), encoded by pldB [b3825].
- 2-hexadecanoyl-sn-glycerol 3-phosphate + H2O -> Glycerol 3-phosphate + 2 H+ + Hexadecanoate (n-C16:0) in the cytosol. Lysophospholipase L2 (2-acylglycerophosphotidate, n-C16:0) (EC 3.1.1.5), encoded by pldB [b3825].
- 2-hexadec-9-enoyl-sn-glycerol 3-phosphate + H2O -> Glycerol 3-phosphate + 2 H+ + Hexadecenoate (n-C16:1) in the cytosol. Lysophospholipase L2 (2-acylglycerophosphotidate, n-C16:1), encoded by pldB [b3825].
- 2-octadecanoyl-sn-glycerol 3-phosphate + H2O -> Glycerol 3-phosphate + 2 H+ + Octadecanoate (n-C18:0) in the cytosol. Lysophospholipase L2 (2-acylglycerophosphotidate, n-C18:0) (EC 3.1.1.5), encoded by pldB [b3825].
- 2-octadec-11-enoyl-sn-glycerol 3-phosphate + H2O -> Glycerol 3-phosphate + 2 H+ + Octadecenoate (n-C18:1) in the cytosol. Lysophospholipase L2 (2-acylglycerophosphotidate, n-C18:1), encoded by pldB [b3825].
- H2O + Phosphatidylglycerophosphate (didodecanoyl, n-C12:0) -> Phosphatidylglycerol (didodecanoyl, n-C12:0) + Phosphate in the periplasm. Phosphatidylglycerol phosphate phosphatase (periplasm, n-C14:0) (EC 3.1.3.27), encoded by pgpA [b0418] or pgpB [b1278].
- 2 Phosphatidylglycerol (didodecanoyl, n-C12:0) <-> Cardiolipin (tetradodecanoyl, n-C12:0) + Glycerol in the periplasm. Cardiolipin synthase (periplasmic, n-C12:0), encoded by clsA [b1249] or clsB [b0789].
- Cardiolipin (tetradodecanoyl, n-C12:0) + H2O -> H+ + 1,2-didodecanoyl-sn-glycerol 3-phosphate + Phosphatidylglycerol (didodecanoyl, n-C12:0) in the periplasm. Cardiolipin hydrolase (periplasm, n-C12:0), no gene assigned.
- H2O + 1,2-didodecanoyl-sn-glycerol 3-phosphate -> 1,2-Diacyl-sn-glycerol (didodecanoyl, n-C12:0) + Phosphate in the periplasm. Phosphatidate phosphatase (periplasmic, n-C12:0), encoded by pgpB [b1278].
- H2O + 1,2-didodecanoyl-sn-glycerol 3-phosphate -> 1-dodecanoyl-sn-glycerol 3-phosphate + Dodecanoate (n-C12:0) + H+ in the periplasm. Phospholipase A2 (phosphatidate, n-C12:0) (periplasm) (EC 3.1.1.4), encoded by pldA [b3821].
- 1-dodecanoyl-sn-glycerol 3-phosphate + H2O -> Dodecanoate (n-C12:0) + Glycerol 3-phosphate + H+ in the periplasm. Lysophospholipase L1 (2-acylglycerophosphotidate, n-C12:0) (periplasm) (EC 3.1.1.5), encoded by tesA [b0494].
- H2O + 1,2-didodecanoyl-sn-glycerol 3-phosphate -> 2-dodecanoyl-sn-glycerol 3-phosphate + Dodecanoate (n-C12:0) in the periplasm. Phospholipase A1 (phosphatidate, n-C12:0) (periplasm) (EC 3.1.1.32), encoded by pldA [b3821].
- H2O + Phosphatidylglycerol (didodecanoyl, n-C12:0) -> 1-Acyl-sn-glycero-3-phosphoglycerol (n-C12:0) + Dodecanoate (n-C12:0) + H+ in the periplasm. Phospholipase A2 (phosphatidylglycerol, n-C12:0) (periplasm), encoded by pldA [b3821].
- 1-Acyl-sn-glycero-3-phosphoglycerol (n-C12:0) + H2O -> Dodecanoate (n-C12:0) + Glycerophosphoglycerol + H+ in the periplasm. Lysophospholipase L1 (2-acylglycerophosphoglycerol, n-C12:0) (periplasm), encoded by tesA [b0494].
- Glycerophosphoglycerol + H2O -> Glycerol 3-phosphate + Glycerol + H+ in the periplasm. Glycerophosphodiester phosphodiesterase (Glycerophosphoglycerol) (EC 3.1.4.46), encoded by glpQ [b2239].
- 2 Phosphatidylglycerol (ditetradecanoyl, n-C14:0) <-> Cardiolipin (tetratetradecanoyl, n-C14:0) + Glycerol in the periplasm. Cardiolipin synthase (periplasmic, n-C14:0), encoded by clsB [b0789] or clsA [b1249].
- Cardiolipin (tetratetradecanoyl, n-C14:0) + H2O -> H+ + 1,2-ditetradecanoyl-sn-glycerol 3-phosphate + Phosphatidylglycerol (ditetradecanoyl, n-C14:0) in the periplasm. Cardiolipin hydrolase (periplasm, n-C14:0), no gene assigned.
- H2O + 1,2-ditetradecanoyl-sn-glycerol 3-phosphate -> 1,2-Diacyl-sn-glycerol (ditetradecanoyl, n-C14:0) + Phosphate in the periplasm. Phosphatidate phosphatase (periplasmic, n-C14:0), encoded by pgpB [b1278].
- H2O + 1,2-ditetradecanoyl-sn-glycerol 3-phosphate -> 1-tetradecanoyl-sn-glycerol 3-phosphate + H+ + Tetradecanoate (n-C14:0) in the periplasm. Phospholipase A2 (phosphatidate, n-C14:0) (periplasm) (EC 3.1.1.4), encoded by pldA [b3821].
- 1-tetradecanoyl-sn-glycerol 3-phosphate + H2O -> Glycerol 3-phosphate + H+ + Tetradecanoate (n-C14:0) in the periplasm. Lysophospholipase L1 (2-acylglycerophosphotidate, n-C14:0) (periplasm) (EC 3.1.1.5), encoded by tesA [b0494].
- H2O + 1,2-ditetradecanoyl-sn-glycerol 3-phosphate -> 2-tetradecanoyl-sn-glycerol 3-phosphate + Tetradecanoate (n-C14:0) in the periplasm. Phospholipase A1 (phosphatidate, n-C14:0) (periplasm) (EC 3.1.1.32), encoded by pldA [b3821].
- H2O + Phosphatidylglycerol (ditetradecanoyl, n-C14:0) -> 1-Acyl-sn-glycero-3-phosphoglycerol (n-C14:0) + H+ + Tetradecanoate (n-C14:0) in the periplasm. Phospholipase A2 (phosphatidylglycerol, n-C14:0) (periplasm), encoded by pldA [b3821].
- 1-Acyl-sn-glycero-3-phosphoglycerol (n-C14:0) + H2O -> Glycerophosphoglycerol + H+ + Tetradecanoate (n-C14:0) in the periplasm. Lysophospholipase L1 (2-acylglycerophosphoglycerol, n-C14:0) (periplasm), encoded by tesA [b0494].
- H2O + Phosphatidylglycerol (ditetradecanoyl, n-C14:0) -> 2-Acyl-sn-glycero-3-phosphoglycerol (n-C14:0) + H+ + Tetradecanoate (n-C14:0) in the periplasm. Phospholipase A1 (phosphatidylglycerol, n-C14:0) (periplasm), encoded by pldA [b3821].
- 2 Phosphatidylglycerol (ditetradec-7-enoyl, n-C14:1) <-> Cardiolipin (tetratetradec-7-enoyl, n-C14:1) + Glycerol in the periplasm. Cardiolipin synthase (periplasmic, n-C14:1), encoded by clsB [b0789] or clsA [b1249].
- Cardiolipin (tetratetradec-7-enoyl, n-C14:1) + H2O -> H+ + 1,2-ditetradec-7-enoyl-sn-glycerol 3-phosphate + Phosphatidylglycerol (ditetradec-7-enoyl, n-C14:1) in the periplasm. Cardiolipin hydrolase (periplasm, n-C14:1), no gene assigned.
- H2O + 1,2-ditetradec-7-enoyl-sn-glycerol 3-phosphate -> 1,2-Diacyl-sn-glycerol (ditetradec-7-enoyl, n-C14:1) + Phosphate in the periplasm. Phosphatidate phosphatase (periplasmic, n-C14:1), encoded by pgpB [b1278].
- H2O + 1,2-ditetradec-7-enoyl-sn-glycerol 3-phosphate -> 1-tetradec-7-enoyl-sn-glycerol 3-phosphate + H+ + Tetradecenoate (n-C14:1) in the periplasm. Phospholipase A2 (phosphatidate, n-C14:1) (periplasm) (EC 3.1.1.4), encoded by pldA [b3821].
- 1-tetradec-7-enoyl-sn-glycerol 3-phosphate + H2O -> Glycerol 3-phosphate + H+ + Tetradecenoate (n-C14:1) in the periplasm. Lysophospholipase L1 (2-acylglycerophosphotidate, n-C14:1) (periplasm) (EC 3.1.1.5), encoded by tesA [b0494].
- H2O + 1,2-ditetradec-7-enoyl-sn-glycerol 3-phosphate -> 2-tetradec-7-enoyl-sn-glycerol 3-phosphate + Tetradecenoate (n-C14:1) in the periplasm. Phospholipase A1 (phosphatidate, n-C14:1) (periplasm) (EC 3.1.1.32), encoded by pldA [b3821].
- H2O + Phosphatidylglycerol (ditetradec-7-enoyl, n-C14:1) -> 1-Acyl-sn-glycero-3-phosphoglycerol (n-C14:1) + H+ + Tetradecenoate (n-C14:1) in the periplasm. Phospholipase A2 (phosphatidylglycerol, n-C14:1) (periplasm), encoded by pldA [b3821].
- 1-Acyl-sn-glycero-3-phosphoglycerol (n-C14:1) + H2O -> Glycerophosphoglycerol + H+ + Tetradecenoate (n-C14:1) in the periplasm. Lysophospholipase L1 (2-acylglycerophosphoglycerol, n-C14:1) (periplasm), encoded by tesA [b0494].
- H2O + Phosphatidylglycerol (ditetradec-7-enoyl, n-C14:1) -> 2-Acyl-sn-glycero-3-phosphoglycerol (n-C14:1) + H+ + Tetradecenoate (n-C14:1) in the periplasm. Phospholipase A1 (phosphatidylglycerol, n-C14:1) (periplasm), encoded by pldA [b3821].
- 2 Phosphatidylglycerol (dihexadecanoyl, n-C16:0) <-> Cardiolipin (tetrahexadecanoyl, n-C16:0) + Glycerol in the periplasm. Cardiolipin synthase (periplasmic, n-C16:0), encoded by clsA [b1249] or clsB [b0789].
- Cardiolipin (tetrahexadecanoyl, n-C16:0) + H2O -> H+ + 1,2-dihexadecanoyl-sn-glycerol 3-phosphate + Phosphatidylglycerol (dihexadecanoyl, n-C16:0) in the periplasm. Cardiolipin hydrolase (periplasm, n-C16:0), no gene assigned.
- H2O + 1,2-dihexadecanoyl-sn-glycerol 3-phosphate -> 1,2-Diacyl-sn-glycerol (dihexadecanoyl, n-C16:0) + Phosphate in the periplasm. Phosphatidate phosphatase (periplasmic, n-C16:0) (EC 3.1.3.4), encoded by pgpB [b1278].
- H2O + 1,2-dihexadecanoyl-sn-glycerol 3-phosphate -> 1-hexadecanoyl-sn-glycerol 3-phosphate + H+ + Hexadecanoate (n-C16:0) in the periplasm. Phospholipase A2 (phosphatidate, n-C16:0) (periplasm) (EC 3.1.1.4), encoded by pldA [b3821].
- 1-hexadecanoyl-sn-glycerol 3-phosphate + H2O -> Glycerol 3-phosphate + H+ + Hexadecanoate (n-C16:0) in the periplasm. Lysophospholipase L1 (2-acylglycerophosphotidate, n-C16:0) (periplasm) (EC 3.1.1.5), encoded by tesA [b0494].
- H2O + 1,2-dihexadecanoyl-sn-glycerol 3-phosphate -> 2-hexadecanoyl-sn-glycerol 3-phosphate + Hexadecanoate (n-C16:0) in the periplasm. Phospholipase A1 (phosphatidate, n-C16:0) (periplasm) (EC 3.1.1.32), encoded by pldA [b3821].
- H2O + Phosphatidylglycerol (dihexadecanoyl, n-C16:0) -> 1-Acyl-sn-glycero-3-phosphoglycerol (n-C16:0) + H+ + Hexadecanoate (n-C16:0) in the periplasm. Phospholipase A2 (phosphatidylglycerol, n-C16:0) (periplasm), encoded by pldA [b3821].
- 1-Acyl-sn-glycero-3-phosphoglycerol (n-C16:0) + H2O -> Glycerophosphoglycerol + H+ + Hexadecanoate (n-C16:0) in the periplasm. Lysophospholipase L1 (2-acylglycerophosphoglycerol, n-C16:0) (periplasm), encoded by tesA [b0494].
- H2O + Phosphatidylglycerol (dihexadecanoyl, n-C16:0) -> 2-Acyl-sn-glycero-3-phosphoglycerol (n-C16:0) + H+ + Hexadecanoate (n-C16:0) in the periplasm. Phospholipase A1 (phosphatidylglycerol, n-C16:0) (periplasm), encoded by pldA [b3821].
- 2 Phosphatidylglycerol (dihexadec-9-enoyl, n-C16:1) <-> Cardiolipin (tetrahexadec-9-enoyl, n-C16:1) + Glycerol in the periplasm. Cardiolipin synthase (periplasmic, n-C16:1), encoded by clsB [b0789] or clsA [b1249].
- Cardiolipin (tetrahexadec-9-enoyl, n-C16:1) + H2O -> H+ + 1,2-dihexadec-9-enoyl-sn-glycerol 3-phosphate + Phosphatidylglycerol (dihexadec-9-enoyl, n-C16:1) in the periplasm. Cardiolipin hydrolase (periplasm, n-C16:1), no gene assigned.
- H2O + 1,2-dihexadec-9-enoyl-sn-glycerol 3-phosphate -> 1,2-Diacyl-sn-glycerol (dihexadec-9-enoyl, n-C16:1) + Phosphate in the periplasm. Phosphatidate phosphatase (periplasmic, n-C16:1), encoded by pgpB [b1278].
- H2O + 1,2-dihexadec-9-enoyl-sn-glycerol 3-phosphate -> 1-hexadec-9-enoyl-sn-glycerol 3-phosphate + H+ + Hexadecenoate (n-C16:1) in the periplasm. Phospholipase A2 (phosphatidate, n-C16:1) (periplasm), encoded by pldA [b3821].
- 1-hexadec-9-enoyl-sn-glycerol 3-phosphate + H2O -> Glycerol 3-phosphate + H+ + Hexadecenoate (n-C16:1) in the periplasm. Lysophospholipase L1 (2-acylglycerophosphotidate, n-C16:1) (periplasm), encoded by tesA [b0494].
- H2O + 1,2-dihexadec-9-enoyl-sn-glycerol 3-phosphate -> 2-hexadec-9-enoyl-sn-glycerol 3-phosphate + Hexadecenoate (n-C16:1) in the periplasm. Phospholipase A1 (phosphatidate, n-C16:1) (periplasm), encoded by pldA [b3821].
- H2O + Phosphatidylglycerol (dihexadec-9-enoyl, n-C16:1) -> 1-Acyl-sn-glycero-3-phosphoglycerol (n-C16:1) + H+ + Hexadecenoate (n-C16:1) in the periplasm. Phospholipase A2 (phosphatidylglycerol, n-C16:1) (periplasm), encoded by pldA [b3821].
- 1-Acyl-sn-glycero-3-phosphoglycerol (n-C16:1) + H2O -> Glycerophosphoglycerol + H+ + Hexadecenoate (n-C16:1) in the periplasm. Lysophospholipase L1 (2-acylglycerophosphoglycerol, n-C16:1) (periplasm), encoded by tesA [b0494].
- H2O + Phosphatidylglycerol (dihexadec-9-enoyl, n-C16:1) -> 2-Acyl-sn-glycero-3-phosphoglycerol (n-C16:1) + H+ + Hexadecenoate (n-C16:1) in the periplasm. Phospholipase A1 (phosphatidylglycerol, n-C16:1) (periplasm), encoded by pldA [b3821].
- 2 Phosphatidylglycerol (dioctadecanoyl, n-C18:0) <-> Cardiolipin (tetraoctadecanoyl, n-C18:0) + Glycerol in the periplasm. Cardiolipin synthase (periplasmic, n-C18:0), encoded by clsB [b0789] or clsA [b1249].
- Cardiolipin (tetraoctadecanoyl, n-C18:0) + H2O -> H+ + 1,2-dioctadecanoyl-sn-glycerol 3-phosphate + Phosphatidylglycerol (dioctadecanoyl, n-C18:0) in the periplasm. Cardiolipin hydrolase (periplasm, n-C18:0), no gene assigned.
- H2O + 1,2-dioctadecanoyl-sn-glycerol 3-phosphate -> 1,2-Diacyl-sn-glycerol (dioctadecanoyl, n-C18:0) + Phosphate in the periplasm. Phosphatidate phosphatase (periplasmic, n-C18:0), encoded by pgpB [b1278].
- H2O + 1,2-dioctadecanoyl-sn-glycerol 3-phosphate -> 1-octadecanoyl-sn-glycerol 3-phosphate + H+ + Octadecanoate (n-C18:0) in the periplasm. Phospholipase A2 (phosphatidate, n-C18:0) (periplasm) (EC 3.1.1.4), encoded by pldA [b3821].
- 1-octadecanoyl-sn-glycerol 3-phosphate + H2O -> Glycerol 3-phosphate + H+ + Octadecanoate (n-C18:0) in the periplasm. Lysophospholipase L1 (2-acylglycerophosphotidate, n-C18:0) (periplasm) (EC 3.1.1.5), encoded by tesA [b0494].
- H2O + 1,2-dioctadecanoyl-sn-glycerol 3-phosphate -> 2-octadecanoyl-sn-glycerol 3-phosphate + Octadecanoate (n-C18:0) in the periplasm. Phospholipase A1 (phosphatidate, n-C18:0) (periplasm) (EC 3.1.1.32), encoded by pldA [b3821].
- H2O + Phosphatidylglycerol (dioctadecanoyl, n-C18:0) -> 1-Acyl-sn-glycero-3-phosphoglycerol (n-C18:0) + H+ + Octadecanoate (n-C18:0) in the periplasm. Phospholipase A2 (phosphatidylglycerol, n-C18:0) (periplasm), encoded by pldA [b3821].
- 1-Acyl-sn-glycero-3-phosphoglycerol (n-C18:0) + H2O -> Glycerophosphoglycerol + H+ + Octadecanoate (n-C18:0) in the periplasm. Lysophospholipase L1 (2-acylglycerophosphoglycerol, n-C18:0) (periplasm), encoded by tesA [b0494].
- H2O + Phosphatidylglycerol (dioctadecanoyl, n-C18:0) -> 2-Acyl-sn-glycero-3-phosphoglycerol (n-C18:0) + H+ + Octadecanoate (n-C18:0) in the periplasm. Phospholipase A1 (phosphatidylglycerol, n-C18:0) (periplasm), encoded by pldA [b3821].
- 2 Phosphatidylglycerol (dioctadec-11-enoyl, n-C18:1) <-> Cardiolipin (tetraoctadec-11-enoyl, n-C18:1) + Glycerol in the periplasm. Cardiolipin synthase (periplasmic, n-C18:1), encoded by clsA [b1249] or clsB [b0789].
- Cardiolipin (tetraoctadec-11-enoyl, n-C18:1) + H2O -> H+ + 1,2-dioctadec-11-enoyl-sn-glycerol 3-phosphate + Phosphatidylglycerol (dioctadec-11-enoyl, n-C18:1) in the periplasm. Cardiolipin hydrolase (periplasm, n-C18:1), no gene assigned.
- H2O + 1,2-dioctadec-11-enoyl-sn-glycerol 3-phosphate -> 1,2-Diacyl-sn-glycerol (dioctadec-11-enoyl, n-C18:1) + Phosphate in the periplasm. Phosphatidate phosphatase (periplasmic, n-C18:1), encoded by pgpB [b1278].
- H2O + 1,2-dioctadec-11-enoyl-sn-glycerol 3-phosphate -> 1-octadec-11-enoyl-sn-glycerol 3-phosphate + H+ + Octadecenoate (n-C18:1) in the periplasm. Phospholipase A2 (phosphatidate, n-C18:1) (periplasm), encoded by pldA [b3821].
- 1-octadec-11-enoyl-sn-glycerol 3-phosphate + H2O -> Glycerol 3-phosphate + H+ + Octadecenoate (n-C18:1) in the periplasm. Lysophospholipase L1 (2-acylglycerophosphotidate, n-C18:1) (periplasm), encoded by tesA [b0494].
- H2O + 1,2-dioctadec-11-enoyl-sn-glycerol 3-phosphate -> 2-octadec-11-enoyl-sn-glycerol 3-phosphate + Octadecenoate (n-C18:1) in the periplasm. Phospholipase A1 (phosphatidate, n-C18:1) (periplasm), encoded by pldA [b3821].
- H2O + Phosphatidylglycerol (dioctadec-11-enoyl, n-C18:1) -> 1-Acyl-sn-glycero-3-phosphoglycerol (n-C18:1) + H+ + Octadecenoate (n-C18:1) in the periplasm. Phospholipase A2 (phosphatidylglycerol, n-C18:1) (periplasm), encoded by pldA [b3821].
- 1-Acyl-sn-glycero-3-phosphoglycerol (n-C18:1) + H2O -> Glycerophosphoglycerol + H+ + Octadecenoate (n-C18:1) in the periplasm. Lysophospholipase L1 (2-acylglycerophosphoglycerol, n-C18:1) (periplasm), encoded by tesA [b0494].
- H2O + Phosphatidylglycerol (dioctadec-11-enoyl, n-C18:1) -> 2-Acyl-sn-glycero-3-phosphoglycerol (n-C18:1) + H+ + Octadecenoate (n-C18:1) in the periplasm. Phospholipase A1 (phosphatidylglycerol, n-C18:1) (periplasm), encoded by pldA [b3821].
- H2O + Phosphatidylglycerol (didodecanoyl, n-C12:0) -> 2-Acyl-sn-glycero-3-phosphoglycerol (n-C12:0) + Dodecanoate (n-C12:0) + H+ in the periplasm. Phospholipase A1 (phosphatidylglycerol, n-C12:0) (periplasm), encoded by pldA [b3821].
- H2O + Phosphatidylglycerophosphate (ditetradecanoyl, n-C14:0) -> Phosphatidylglycerol (ditetradecanoyl, n-C14:0) + Phosphate in the periplasm. Phosphatidylglycerol phosphate phosphatase (periplasm, n-C14:0), encoded by pgpA [b0418] or pgpB [b1278].
- H2O + Phosphatidylglycerophosphate (ditetradec-7-enoyl, n-C14:1) -> Phosphatidylglycerol (ditetradec-7-enoyl, n-C14:1) + Phosphate in the periplasm. Phosphatidylglycerol phosphate phosphatase (periplasm, n-C14:1), encoded by pgpA [b0418] or pgpB [b1278].
- H2O + Phosphatidylglycerophosphate (dihexadecanoyl, n-C16:0) -> Phosphatidylglycerol (dihexadecanoyl, n-C16:0) + Phosphate in the periplasm. Phosphatidylglycerol phosphate phosphatase (periplasm, n-C16:0) (EC 3.1.3.27), encoded by pgpA [b0418] or pgpB [b1278].
- H2O + Phosphatidylglycerophosphate (dihexadec-9-enoyl, n-C16:1) -> Phosphatidylglycerol (dihexadec-9-enoyl, n-C16:1) + Phosphate in the periplasm. Phosphatidylglycerol phosphate phosphatase (periplasm, n-C16:1) (EC 3.1.3.27), encoded by pgpA [b0418] or pgpB [b1278].
- H2O + Phosphatidylglycerophosphate (dioctadecanoyl, n-C18:0) -> Phosphatidylglycerol (dioctadecanoyl, n-C18:0) + Phosphate in the periplasm. Phosphatidylglycerol phosphate phosphatase (periplasm, n-C18:0) (EC 3.1.3.27), encoded by pgpB [b1278] or pgpA [b0418].
- H2O + Phosphatidylglycerophosphate (dioctadec-11-enoyl, n-C18:1) -> Phosphatidylglycerol (dioctadec-11-enoyl, n-C18:1) + Phosphate in the periplasm. Phosphatidylglycerol phosphate phosphatase (periplasm, n-C18:1) (EC 3.1.3.27), encoded by pgpB [b1278] or pgpA [b0418].
- H2O + Phosphatidylethanolamine (didodecanoyl, n-C12:0) -> 1-Acyl-sn-glycero-3-phosphoethanolamine (n-C12:0) + Dodecanoate (n-C12:0) + H+ in the periplasm. Phospholipase A2 (phosphatidylethanolamine, n-C12:0) (periplasm), encoded by pldA [b3821].
- 1-Acyl-sn-glycero-3-phosphoethanolamine (n-C12:0) + H2O -> Dodecanoate (n-C12:0) + Sn-Glycero-3-phosphoethanolamine + H+ in the periplasm. Lysophospholipase L1 (2-acylglycerophosphoethanolamine, n-C12:0) (periplasm), encoded by tesA [b0494].
- Sn-Glycero-3-phosphoethanolamine + H2O -> Ethanolamine + Glycerol 3-phosphate + H+ in the periplasm. Glycerophosphodiester phosphodiesterase (Glycerophosphoethanolamine) (EC 3.1.4.46, 3.1.4.2), encoded by glpQ [b2239].
- H2O + Phosphatidylethanolamine (ditetradecanoyl, n-C14:0) -> 1-Acyl-sn-glycero-3-phosphoethanolamine (n-C14:0) + H+ + Tetradecanoate (n-C14:0) in the periplasm. Phospholipase A2 (phosphatidylethanolamine, n-C14:0) (periplasm), encoded by pldA [b3821].
- 1-Acyl-sn-glycero-3-phosphoethanolamine (n-C14:0) + H2O -> Sn-Glycero-3-phosphoethanolamine + H+ + Tetradecanoate (n-C14:0) in the periplasm. Lysophospholipase L1 (2-acylglycerophosphoethanolamine, n-C14:0) (periplasm), encoded by tesA [b0494].
- H2O + Phosphatidylethanolamine (ditetradec-7-enoyl, n-C14:1) -> 1-Acyl-sn-glycero-3-phosphoethanolamine (n-C14:1) + H+ + Tetradecenoate (n-C14:1) in the periplasm. Phospholipase A2 (phosphatidylethanolamine, n-C14:1) (periplasm), encoded by pldA [b3821].
- 1-Acyl-sn-glycero-3-phosphoethanolamine (n-C14:1) + H2O -> Sn-Glycero-3-phosphoethanolamine + H+ + Tetradecenoate (n-C14:1) in the periplasm. Lysophospholipase L1 (2-acylglycerophosphoethanolamine, n-C14:1) (periplasm), encoded by tesA [b0494].
- H2O + Phosphatidylethanolamine (dihexadecanoyl, n-C16:0) -> 1-Acyl-sn-glycero-3-phosphoethanolamine (n-C16:0) + H+ + Hexadecanoate (n-C16:0) in the periplasm. Phospholipase A2 (phosphatidylethanolamine, n-C16:0) (periplasm), encoded by pldA [b3821].
- 1-Acyl-sn-glycero-3-phosphoethanolamine (n-C16:0) + H2O -> Sn-Glycero-3-phosphoethanolamine + H+ + Hexadecanoate (n-C16:0) in the periplasm. Lysophospholipase L1 (2-acylglycerophosphoethanolamine, n-C16:0) (periplasm), encoded by tesA [b0494].
- H2O + Phosphatidylethanolamine (dihexadec-9enoyl, n-C16:1) -> 1-Acyl-sn-glycero-3-phosphoethanolamine (n-C16:1) + H+ + Hexadecenoate (n-C16:1) in the periplasm. Phospholipase A2 (phosphatidylethanolamine, n-C16:1) (periplasm), encoded by pldA [b3821].
- 1-Acyl-sn-glycero-3-phosphoethanolamine (n-C16:1) + H2O -> Sn-Glycero-3-phosphoethanolamine + H+ + Hexadecenoate (n-C16:1) in the periplasm. Lysophospholipase L1 (2-acylglycerophosphoethanolamine, n-C16:1) (periplasm), encoded by tesA [b0494].
- H2O + Phosphatidylethanolamine (dioctadecanoyl, n-C18:0) -> 1-Acyl-sn-glycero-3-phosphoethanolamine (n-C18:0) + H+ + Octadecanoate (n-C18:0) in the periplasm. Phospholipase A2 (phosphatidylethanolamine, n-C18:0) (periplasm), encoded by pldA [b3821].
- 1-Acyl-sn-glycero-3-phosphoethanolamine (n-C18:0) + H2O -> Sn-Glycero-3-phosphoethanolamine + H+ + Octadecanoate (n-C18:0) in the periplasm. Lysophospholipase L1 (2-acylglycerophosphoethanolamine, n-C18:0) (periplasm), encoded by tesA [b0494].
- H2O + Phosphatidylethanolamine (dioctadec-11-enoyl, n-C18:1) -> 1-Acyl-sn-glycero-3-phosphoethanolamine (n-C18:1) + H+ + Octadecenoate (n-C18:1) in the periplasm. Phospholipase A2 (phosphatidylethanolamine, n-C18:1) (periplasm), encoded by pldA [b3821].
- 1-Acyl-sn-glycero-3-phosphoethanolamine (n-C18:1) + H2O -> Sn-Glycero-3-phosphoethanolamine + H+ + Octadecenoate (n-C18:1) in the periplasm. Lysophospholipase L1 (2-acylglycerophosphoethanolamine, n-C18:1) (periplasm), encoded by tesA [b0494].
- H2O + Phosphatidylethanolamine (didodecanoyl, n-C12:0) -> 2-Acyl-sn-glycero-3-phosphoethanolamine (n-C12:0) + Dodecanoate (n-C12:0) + H+ in the periplasm. Phospholipase A1 (phosphatidylethanolamine, n-C12:0) (periplasm), encoded by pldA [b3821].
- H2O + Phosphatidylethanolamine (ditetradecanoyl, n-C14:0) -> 2-Acyl-sn-glycero-3-phosphoethanolamine (n-C14:0) + H+ + Tetradecanoate (n-C14:0) in the periplasm. Phospholipase A1 (phosphatidylethanolamine, n-C14:0) (periplasm), encoded by pldA [b3821].
- H2O + Phosphatidylethanolamine (ditetradec-7-enoyl, n-C14:1) -> 2-Acyl-sn-glycero-3-phosphoethanolamine (n-C14:1) + H+ + Tetradecenoate (n-C14:1) in the periplasm. Phospholipase A1 (phosphatidylethanolamine, n-C14:1) (periplasm), encoded by pldA [b3821].
- H2O + Phosphatidylethanolamine (dihexadecanoyl, n-C16:0) -> 2-Acyl-sn-glycero-3-phosphoethanolamine (n-C16:0) + H+ + Hexadecanoate (n-C16:0) in the periplasm. Phospholipase A1 (phosphatidylethanolamine, n-C16:0) (periplasm) (EC 3.1.1.32), encoded by pldA [b3821].
- H2O + Phosphatidylethanolamine (dihexadec-9enoyl, n-C16:1) -> 2-Acyl-sn-glycero-3-phosphoethanolamine (n-C16:1) + H+ + Hexadecenoate (n-C16:1) in the periplasm. Phospholipase A1 (phosphatidylethanolamine, n-C16:1) (periplasm), encoded by pldA [b3821].
- H2O + Phosphatidylethanolamine (dioctadecanoyl, n-C18:0) -> 2-Acyl-sn-glycero-3-phosphoethanolamine (n-C18:0) + H+ + Octadecanoate (n-C18:0) in the periplasm. Phospholipase A1 (phosphatidylethanolamine, n-C18:0) (periplasm) (EC 3.1.1.32), encoded by pldA [b3821].
- H2O + Phosphatidylethanolamine (dioctadec-11-enoyl, n-C18:1) -> 2-Acyl-sn-glycero-3-phosphoethanolamine (n-C18:1) + H+ + Octadecenoate (n-C18:1) in the periplasm. Phospholipase A1 (phosphatidylethanolamine, n-C18:1) (periplasm), encoded by pldA [b3821].